5-phosphooxy-L-glutamyl-tRNA(Gln) (cpd42822) in ModelSEED biochemistry

Formed in:
- ATP + Glu-tRNA(Gln) <=> ADP + 5-phosphooxy-L-glutamyl-tRNA(Gln) (rxn54372)
Consumed in:
- NH3 + 5-phosphooxy-L-glutamyl-tRNA(Gln) <=> Phosphate + H+ + Gln-tRNA(Gln) (rxn54373)